Organisms with evidence: Pseudomonas simiae, Homo sapiens, Enterococcus faecalis, Clostridium kluyveri, Cupriavidus necator, Metallosphaera sedula, Escherichia coli str. K-12 substr. MG1655, Cereibacter sphaeroides, Clostridium acetobutylicum ATCC 824, Methylibium petroleiphilum PM1, Saccharomyces cerevisiae, Arabidopsis thaliana, Methanothermococcus thermolithotrophicus, Zoogloea ramigera, Methylorubrum extorquens AM1
Source: MetaCyc
The source copy stores no step order; order and directions below are inferred from shared metabolites.

Steps:
1. 2 acetyl-CoA <=> acetoacetyl-CoA + coenzyme A (EC 2.3.1.16, 2.3.1.9)
   enzyme: acetyl-CoA C-acetyltransferase [Pseudomonas simiae], encoded by PS417_10515 (A0A1N7U0F8)
   enzyme: acetyl-CoA acetyltransferase [Homo sapiens], encoded by ACAT1 (P24752); activated by Na+ (allosteric), K+ (allosteric)
   enzyme: acetyl-CoA C-acetyltransferase [Enterococcus faecalis], encoded by mvaE (Q9FD70); inhibited by coenzyme A (competitive)
   enzyme: acetyl-CoA acetyltransferase [Clostridium kluyveri], encoded by thlA1 (A5N3I5); cofactors: L-selenomethionine
   enzyme: acetyl-CoA C-acetyltransferase, gene not recorded (protein acetyl-CoA C-acetyltransferase monomer)
   enzyme: acetyl-CoA acetyltransferase [Cupriavidus necator], encoded by phbA (H16_A1438)
   enzyme: acetyl-CoA C-acetyltransferase [Cupriavidus necator], encoded by bktB (H16_A1445)
   enzyme: acetoacetyl-CoA β-ketothiolase [Metallosphaera sedula], encoded by Msed_0656 (A4YEH9)
   enzyme: acetoacetyl-CoA thiolase, gene not recorded
   enzyme: acetyl-CoA acetyltransferase [Escherichia coli], encoded by atoB (b2224); inhibited by acetoacetyl-CoA; located in cytosol
   enzyme: acetyl-CoA acetyltransferase [Cereibacter sphaeroides], encoded by phaA (Q3IZW1)
   enzyme: acetyl-CoA acetyltransferase [Homo sapiens], encoded by ACAT2 (Q9BWD1)
   enzyme: acetyl-CoA acetyltransferase [Clostridium acetobutylicum], encoded by thl (CA_C2873); inhibited by iodoacetamide, 5,5'-dithio-bis-2-nitrobenzoate, coenzyme A (competitive), ATP, butanoyl-CoA; located in cytosol
   enzyme: acetyl-CoA C-acetyltransferase [Methylibium petroleiphilum PM1], encoded by Mpe_A3367 (A2SL81)
   enzyme: acetyl-CoA acetyltransferase [Saccharomyces cerevisiae], encoded by ERG10 (YPL028W); located in cytoplasm
   enzyme: acetyl-CoA acetyltransferase [Arabidopsis thaliana], encoded by AACT2, AACT1
   enzyme: acetyl-CoA acetyltransferase [Methanothermococcus thermolithotrophicus], encoded by mvaE (A0A384E138)
2. acetoacetyl-CoA + NADPH + H+ => (3R)-3-hydroxybutanoyl-CoA + NADP+ (EC 1.1.1.36)
   enzyme: acetoacetyl-CoA reductase [Zoogloea ramigera], encoded by phbB (P23238)
   enzyme: acetoacetyl-CoA reductase [Cupriavidus necator], encoded by phbB (D3UAK7)
   enzyme: 3-hydroxybutyryl-CoA dehydrogenase, gene not recorded (protein 3-hydroxybutyryl-CoA dehydrogenase subunit); inhibited by p-chloromercuribenzoate
   enzyme: acetoacetyl-CoA reductase [Cereibacter sphaeroides], encoded by phaB (Q3IZW0)
3. (3R)-3-hydroxybutanoyl-CoA <=> crotonyl-CoA + H2O (EC 4.2.1.55)
   enzyme: crotonyl-CoA hydratase [Escherichia coli], encoded by paaZ (b1387)
4. crotonyl-CoA + CO2 + NADPH => (2S)-ethylmalonyl-CoA + NADP+ (EC 1.3.1.85)
   enzyme: crotonyl-CoA carboxylase/reductase [Cereibacter sphaeroides], encoded by ccr (RHOS4_25750)
   enzyme: crotonyl-CoA carboxylase/reductase [Methylobacterium extorquens], encoded by ccr (C5AP81)

Genes (19): PS417_10515, ACAT1, mvaE, thlA1, phbA, bktB, Msed_0656, atoB, phaA, ACAT2, thl, Mpe_A3367, ERG10, AACT2, AACT1, phbB, phaB, paaZ, ccr

This is the pathway (2S)-ethylmalonyl-CoA biosynthesis

Identifier: PWY-8425
Pathway class: Generation of Precursor Metabolites and Energy
Expected taxonomic range: Bacteria
